Inositol hexakisphosphate kinase 1 (Inositol polyphosphate multikinase, ARG82, UniProt P07250)

Organism: Saccharomyces cerevisiae S288C
EC: 2.7.1.151

Function:
Has kinase activity and phosphorylates inositol 1,4,5-trisphosphate (Ins(1,4,5)P3) and inositol 1,3,4,5-tetrakisphosphate (Ins(1,3,4,5)P4). Has low kinase activity towards InsP6. With ARG80, ARG81 and MCM1, coordinates the expression of arginine anabolic and catabolic genes in response to arginine. Recruites ARG80 and MCM21 to stabilize them.

Reactions catalysed:
Myo-inositol hexakisphosphate + Adenosine triphosphate => 5-Diphosphoinositol pentakisphosphate + Adenosine diphosphate
Myo-inositol hexakisphosphate + Adenosine triphosphate + Hydrogen Ion => 1-Diphosinositol pentakisphosphate + Adenosine diphosphate
Myo-inositol hexakisphosphate + Adenosine triphosphate + Hydrogen Ion => 5-Diphosphoinositol pentakisphosphate + Adenosine diphosphate
Myo-inositol hexakisphosphate + Adenosine triphosphate + Hydrogen Ion => 3-diphospho-1D-myo-inositol 1,2,4,5,6-pentakisphosphate  + Adenosine diphosphate
1-Diphosinositol pentakisphosphate + Adenosine triphosphate => 1D-myo-inositol 1,5-bis(diphosphate) 2,3,4,6-tetrakisphosphate + Adenosine diphosphate
5-Diphosphoinositol pentakisphosphate + Adenosine triphosphate => 1D-myo-inositol 1,5-bis(diphosphate) 2,3,4,6-tetrakisphosphate + Adenosine diphosphate
5-Diphosphoinositol pentakisphosphate + Adenosine triphosphate => 3,5-bisdiphosphoinositol-1D-myo-inositol 2,3,4,6-tetrakisphosphate + Adenosine diphosphate
3-diphospho-1D-myo-inositol 1,2,4,5,6-pentakisphosphate  + Adenosine triphosphate => 3,5-bisdiphosphoinositol-1D-myo-inositol 2,3,4,6-tetrakisphosphate + Adenosine diphosphate